FXYD6 (Homo sapiens): relations recorded in Comparative Toxicogenomics Database
This database curates links between chemicals and genes. Its gene-to-gene pairs are inferred by rule, often only because both genes are linked to the same chemical, so the cited papers may not show a direct effect.

FXYD6 has its expression controlled by NOG [PMID 27188386]; PPARA [PMID 19710929].
FXYD6 is affected by 5-aza-2'-deoxycytidine [PMID 17330099, 23300844]; CGP 52608 [PMID 28238834]; Delta(9)-tetrahydrocannabinol [PMID 29691375, 30283037]; N(alpha)-methyl-L-tryptophan [PMID 31054353]; S-(1,2-dichlorovinyl)-L-cysteine [PMID 35811015]; Vitamin E [PMID 19244175]; aflatoxin B1 [PMID 30157460]; amosite asbestos [PMID 29626692]; benzo[a]pyrene [PMID 27901495]; carbamazepine [PMID 25979313]; cisplatin [PMID 23300844]; crocidolite asbestos [PMID 29626692]; dorsomorphin [PMID 27188386]; doxorubicin [PMID 29803840]; lead(0) [PMID 28903495]; lipopolysaccharide [PMID 35811015]; methylmercury chloride [PMID 28001369]; nickel atom [PMID 24768652, 25583101]; phenylmercury acetate [PMID 26272509, 27188386]; pirinixic acid [PMID 19710929]; protein kinase inhibitor [PMID 28003376]; silicon dioxide [PMID 25895662]; sodium arsenite [PMID 28589171]; thimerosal [PMID 27188386]; tunicamycin [PMID 22378314].
FXYD6 is affected by valproic acid [PMID 23179753, 25979313, 27188386]; vorinostat [PMID 17330099].
FXYD6 is in a complex with RORA.